Organism: Homo sapiens
Type: enzyme
EC: 2.3.2.23
General function: Involved in acid-amino acid ligase activity
Specific function: Accepts ubiquitin from the E1 complex and catalyzes its covalent attachment to other proteins. Catalyzes 'Lys-11'-linked polyubiquitination. Acts as an essential factor of the anaphase promoting complex/cyclosome (APC/C), a cell cycle-regulated ubiquitin ligase that controls progression through mitosis. Acts by specifically elongating 'Lys-11'-linked polyubiquitin chains initiated by the E2 enzyme UBE2C/UBCH10 on APC/C substrates, enhancing the degradation of APC/C substrates by the proteasome and promoting mitotic exit. Also acts by elongating ubiquitin chains initiated by the E2 enzyme UBE2D1/UBCH5 in vitro; it is however unclear whether UBE2D1/UBCH5 acts as a E2 enzyme for the APC/C in vivo. Also involved in ubiquitination and subsequent degradation of VHL, resulting in an accumulation of HIF1A. In vitro able to promote polyubiquitination using all 7 ubiquitin Lys residues, except 'Lys-48'-linked polyubiquitination.
Domains: UQ_con (PF00179)

Reactions:
Adenosine triphosphate + ubiquitin + protein lysine = Adenosine monophosphate + Pyrophosphate + protein N-ubiquityllysine (experimental data)

Associated metabolites:
Adenosine monophosphate; Pyrophosphate; Adenosine triphosphate; Phosphate

Pathways:
protein ubiquitination; Ubiquitin mediated proteolysis (map04120)

Gene Ontology:
Biological process: free ubiquitin chain polymerization; cell division; activation of anaphase-promoting complex activity; exit from mitosis; anaphase-promoting complex-dependent proteasomal ubiquitin-dependent protein catabolic process; protein K11-linked ubiquitination; protein K27-linked ubiquitination; protein K29-linked ubiquitination; protein K6-linked ubiquitination; protein K63-linked ubiquitination
Cellular component: anaphase-promoting complex
Function: acid-amino acid ligase activity; catalytic activity; ligase activity; small conjugating protein ligase activity; ligase activity, forming carbon-nitrogen bonds
Molecular function: ATP binding; ubiquitin-protein ligase activity
Process: protein modification process; post-translational protein modification; metabolic process; macromolecule metabolic process; regulation of protein metabolic process; biological regulation; macromolecule modification; regulation of biological process; regulation of metabolic process; regulation of macromolecule metabolic process

References:
PMID 15489334, PMID 19413330, PMID 15057824, PMID 20061386, PMID 19820702, PMID 19822757, PMID 1379239, PMID 16819549

Protein: Ubiquitin-conjugating enzyme E2 S (gene UBE2S, UniProt Q16763, HMDBP09277, locus 19q13.43); also called E2-EPF, Ubiquitin carrier protein S, Ubiquitin-conjugating enzyme E2-24 kDa, Ubiquitin-conjugating enzyme E2-EPF5, Ubiquitin-protein ligase S